Pathway figure: Alteration of protein expression and spliceosome pathway activity during Barrett’s carcinogenesis
Paper: Alteration of protein expression and spliceosome pathway activity during Barrett’s carcinogenesis. Christoph Stingl, et al. J Gastroenterol. 2021;56(9):791-807. PMC8370908, F3
Candidate Homo sapiens genes, from OCR of the figure and alias matching: MAL, CPSF1, DHX15, HNRNPD, SF3B3, CRNKL1, DHX9, PRPF19, TH, SRRT, DNAJC8, HNRNPM, PUF60, CTNNBL1, SYMPK, HNRNPA1, HNRNPR

Caption: A Significantly up-regulated proteins in the mRNA Splicing Major Pathway (pathway source: Reactome https://reactome.org/content/detail/R-HSA-72163, pathway plot generated by Cytoscape using the ReactomeFI plugin and manually simplified and annotated; pathways with full details in Figure S6) and B box-plots of protein intensity grouped by disease stage of nineteen differentially expressed proteins of the mRNA Splicing Major Pathway
